MNXR158599: HMR 2769

Reaction: (R)-carnitine [side 1] + (11Z,14Z)-eicosadienoylcarnitine [side 2] = (R)-carnitine [side 2] + (11Z,14Z)-eicosadienoylcarnitine [side 1]
Mass and charge balanced. Transport between compartments.
Compounds:
- (R)-carnitine (MNXM1105737; chebi:16347), C7H15NO3, charge 0, SMILES C[N+](C)(C)C[C@H](O)CC(=O)[O-]
- (11Z,14Z)-eicosadienoylcarnitine (MNXM1368298; chebi:73119), C27H49NO4, charge 0, SMILES CCCCC/C=C\C/C=C\CCCCCCCCCC(=O)OC(CC(=O)[O-])C[N+](C)(C)C

The same reaction in each source database:
- BiGG HMR_2769 (HMR 2769): L-Carnitine [mitochondrion] + 11Z,14Z-Eicosadienoylcarnitine [cytosol] = L-Carnitine [cytosol] + 11Z,14Z-Eicosadienoylcarnitine [mitochondrion]
